Ppa2: innate immunity interactions
Curated in InnateDB. Organism: Mus musculus.

Tal1 interacts with Ppa2 (physical association; Ppa2 dna). chromatin immunoprecipitation assay, hematopoietic progenitor cell, hematopoietic cell line, PMID 19346495